Kinase or kinase group: Axl (AXL receptor tyrosine kinase)
Organism: Homo sapiens
Source: Phospho.ELM

Substrates and sites (1):
- AXL (AXL receptor tyrosine kinase): Y859; Y772; Y814
